Oxidation of iron in hemoglobin leading to hematotoxicity
Adverse outcome pathway 31, AOP-Wiki. Short name: Hemoglobin oxidation leading to hematotoxicity
OECD status: Under Development

Abstract:
Studies have shown that aniline, 2,4,6-trinitrotoluene (TNT) and 2,4-dinitrotoluene (2,4-DNT) are converted to the reactive metabolite and form free radicals leading to oxidization of heme Iron(II) in hemoglobin to Iron(III), a molecular initiating event. Damage then occurs to red blood cells (RBCs) and methemoglobinemia ensues which is characterized by reduced RBCs, hemoglobin concentration, and Heinz body formation (Ellis et al. 1985, Lee et al. 1976, 1978, Hazleton Laboratories 1977, 1982, Kozuka et al. 1978, 1979, Bolt et al. 2006). The adverse outcome due to such hematological effects is cyanosis with possible death if methemoglobin levels become severe. Hemoglobin adducts are also formed by these chemicals (Sabbioni et al. 2006). Sinusoidal congestion was noted in animals who were exposed to 2,4-DNT or 2,6-DNT (Deng et al. 2011) while hemosiderosis was reported in another study involving DNT (Lee et al. 1978) and in aniline studies. A compensatory response to possible anemic effects has been observed in animals including increased peripheral reticulocytes (Deng et al. 2011) and induction of genes associated with heme biosynthesis (CPOX and UROS) (Rawat et al. 2010). Oxidative stress is also induced upon this interaction with the RBC which may lead to DNA damage and cell death to not only the RBC but other cells such as hepatocytes (Deng et al. 2011). Glucose-6-phosphate dehydrogenase (G6pd) was found to be significantly down-regulated in animals treated with 2,4-DNT for 14 d which leads to decreased levels of NADPH, a coenzyme used to properly maintain glutathione levels and therefore protect cells, especially RBC, from oxidative damage (Wilbanks, et al., unpublished observations). In response to increased oxidative stress, protective mechanisms such as the Nrf2 mediated oxidative stress response may be induced (Deng et al. 2011). While this AOP specifically shows effects of 2,4-DNT and 2,6-DNT, the principal adverse pathways of oxidation of Fe(II) to Fe(III) leading to methemoglobinemia and its downsteam effects and oxidative stress formation leading to its downstream effects are shared with the more well characterized structurally similar compound group of N-hydroxyl anilines.

Events in order:
1. Molecular initiating event: N/A, Parent compound is converted to the reactive metabolite and forms free radicals leading to oxidation of heme iron(II) in hemoglobin to iron(III) [molecular level]
2. Key event: Altered regulation, Alpha hemoglobin [cellular level]
3. Key event: Increase, Oxidative Stress [molecular level]
4. Key event: Formation, Formation of hemoglobin adducts [cellular level]
5. Key event: Damaging, Red blood cells; hemolysis [cellular level]
6. Key event: Down Regulation, Gulcose-6-phosphate dehydrogenase [cellular level]
7. Key event: Increase, RBC congestion in liver [organ level]
8. Key event: Increase, Liver and splenic hemosiderosis [organ level]
9. Key event: N/A, Methemoglobinemia, decreased hemoglobin, hematocrit, red blood cell number [organ level]
10. Adverse outcome: N/A, Cyanosis occurs [individual level]

Causal links:
- N/A, Parent compound is converted to the reactive metabolite and forms free radicals leading to oxidation of heme iron(II) in hemoglobin to iron(III) leads to Increase, Oxidative Stress (adjacent, evidence moderate)
- N/A, Parent compound is converted to the reactive metabolite and forms free radicals leading to oxidation of heme iron(II) in hemoglobin to iron(III) leads to Damaging, Red blood cells; hemolysis (adjacent, evidence high)
- N/A, Parent compound is converted to the reactive metabolite and forms free radicals leading to oxidation of heme iron(II) in hemoglobin to iron(III) leads to Formation, Formation of hemoglobin adducts (adjacent, evidence high)
- Increase, Oxidative Stress leads to Down Regulation, Gulcose-6-phosphate dehydrogenase (adjacent, evidence low)
- Increase, Oxidative Stress leads to Damaging, Red blood cells; hemolysis (adjacent, evidence high)
- Damaging, Red blood cells; hemolysis leads to Increase, RBC congestion in liver (adjacent, evidence moderate)
- Damaging, Red blood cells; hemolysis leads to N/A, Methemoglobinemia, decreased hemoglobin, hematocrit, red blood cell number (adjacent, evidence high)
- Damaging, Red blood cells; hemolysis leads to Increase, Liver and splenic hemosiderosis (adjacent, evidence high)
- Increase, RBC congestion in liver leads to N/A, Methemoglobinemia, decreased hemoglobin, hematocrit, red blood cell number (adjacent, evidence moderate)
- Increase, Liver and splenic hemosiderosis leads to N/A, Methemoglobinemia, decreased hemoglobin, hematocrit, red blood cell number (adjacent, evidence moderate)
- N/A, Methemoglobinemia, decreased hemoglobin, hematocrit, red blood cell number leads to N/A, Cyanosis occurs (adjacent, evidence high)
- N/A, Parent compound is converted to the reactive metabolite and forms free radicals leading to oxidation of heme iron(II) in hemoglobin to iron(III) leads to Altered regulation, Alpha hemoglobin (non-adjacent, evidence low)

Taxa (evidence): Mus musculus (high), Rattus norvegicus (high)

Overall assessment:
This AOP is constructed using data from human, rat, mouse, avian, and fish based studies.

References:
Bolt HM, Degen GH, Dorn SB, Plöttner S, Harth V (2006) Genotoxicity and potential carcinogenicity of 2,4,6-TNT trinitrotoluene: structural and toxicological considerations. Reviews on environmental health. Oct-Dec; 21(4):217-28.
Deng Y, Meyer SA, Guan X, Escalon BL, Ai J, et al. (2011) Analysis of Common and Specific Mechanisms of Liver Function Affected by Nitrotoluene Compounds. PLoS ONE. 6(2): e14662.
Ellis HV, Hong CB, Lee CC, et al. 1985. Subchronic and chronic toxicity studies of 2,4-dinitrotoluene. Part I. Beagle dog. J Am Co11 Toxicol. 4:233-242.
Jones, C.R., Liu, Y., Sepai, O., Yan, H., and Sabbioni, G. (2005). Hemoglobin adducts in workers exposed to nitrotoluenes. Carcinogenesis. 26(1):133-143.
Kozuka H, Mori M., Katayama K, Matsuhashi T, Miyahara T, Mori Y, and Nagahara S. 1978. Studies on the metabolism and toxicity of dinitrotoluenes-Metabolism of dinitrotoluenes by Rhodotorula glutinis and rat liver homogenate. Eisei Kagaku, 24: 252-259.
Kozuka H, Mori M, and Yoshifumi, N. 1979. Studies on the metabolism and toxicity of dinitrotoluenes: Toxicological study of 2,4-dinitrotoluene (2,4-DNT) in rats in long term feeding. The Journal of Toxicological Sciences. 4:221-228.
La, D.K. and Froines, J.R. (1992). Comparison of DNA adduct formation between 2,4 and 2,6-dintirotoluene by 32P-postlabelling analysis. Archives of Toxicology. 66(9):633-640.
Lee CC, Ellis HV, Kowalski JJ, et al. 1976. Mammalian toxicity of munitions compounds. Phase II: Effects of multiple doses. Part IIh 2,6-Dinitrotoluene. Progress report no. 4. Midwest Research Institute Project no. 3900-B. Contract no. DAMD-17-74-C-4073. From ASTDR.
Lee CC, Ellis HV, Kowalski JJ, et al. 1978. Mammalian toxicity of munitions compounds. Phase II: Effects of multiple doses. Part Il: 2,4-Dinitrotoluene. Progress report No. 3. Midwest Research Institute, Kansas City, MO. Contract no. DAMD 17-74-C-4073. From ASTDR.
Hazleton Laboratories. 1977. A thirty-day toxicology study in Fischer-344 rats given dinitrotoluene, technical grade. Full report. Submitted to Chemical Industry Institute of Toxicology, Research Triangle Park, NC.
Hazleton Laboratories. 1982. 104-week chronic study in rats. Dinitrotoluene. Final report Volume I of II. Submitted to Chemical Industry Institute of Toxicology, Research Triangle Park, NC.
Rawat A, Gust KA, Deng Y, Garcia-Reyero N, Quinn MJ Jr, Johnson MS, Indest KJ, Elasri MO, Perkins EJ. From raw materials to validated system: the construction of a genomic library and microarray to interpret systemic perturbations in Northern bobwhite. Physiol Genomics. 42: 219–235, 2010.
Sabbioni G, Jones CR, Sepai O, et al. 2006. Biomarkers of exposure, effect, and susceptibility in workers exposed to nitrotoluenes. Cancer Epidemiol Biomarkers. Prev 15(3):559-66.
Wintz H, Yoo LJ, Loguinov A, Wu Y, Steevens JA, Holland RD, Beger RD, Perkins EJ, Hughes O, Vulpe CD. Gene expression profiles in fathead minnow exposed to 2,4-DNT: correlation with toxicity in mammals. Toxicol Sci. 94: 71–82, 2006.